Endokinin A/B
KEGG compound C16099

[Properties]
- Sequence: Gly Lys Ala Ser Gln Phe Phe Gly Leu Met-NH2
- Type: Peptide
- Organism: Homo sapiens

[Pathways]
- Neuroactive ligand signaling (map04082)

[Classification]
- Bioactive peptides > Neuropeptides > Tachykinin

[Cross-references]
- PubChem: 47205409
- ChEBI: 80313
- J-GLOBAL: J2.203.135J
